Operon: gntXY
Species: Escherichia coli K-12 MG1655
Database: RegulonDB 14.5
Location: 3544882-3546199, forward strand
Promoter sequences: the transcription start is the capital letter

Genes in order:
1. yhgH (b3413): DNA utilization protein YhgH
2. nfuA (b3414): iron-sulfur cluster carrier protein NfuA

Transcription units:
- nfuA, from promoter nfuAp2 (sigma32), start -166 from nfuA, sequence cgcaacctgaaaaatgcctttcgtcttgaattgcccgtgcaaggtcgccatatggtgattGtggatgatgtcgttaccacc. Unrated evidence, PMID 16818608.
- yhgH, nfuA, from promoter gntXp (sigma70), start -215 from yhgH, sequence ctaaccaaatggctttatcaggtgcctgttgcagcacggcttcggccatatcagcaagtgAcagcgcaccaaatccccggc; activated by CRP-cyclic-AMP; repressed by GntR. Weak evidence, PMID 9871335.
- nfuA, from promoter nfuAp1, start -28 from nfuA, sequence caggtctggtgcctttgtcgaaccttgtagagcctcgatgatgggcgtattataaccaacTaaaatagtcaactattaggc; repressed by IscR. Unrated evidence.
